Receptor: CLSTN3
Organism: Homo sapiens
Protein name: Calsyntenin-3

Ligands in cell-cell communication lists:
- NRXN1 (Neurexin-1): listed by CellChatDB v2, ConnectomeDB2025; NRXN signalling; cell-cell contact; inferred from the human pair; PMID 32434929
- NRXN2 (Neurexin-2): listed by CellChatDB v2, ConnectomeDB2025; NRXN signalling; cell-cell contact; inferred from the human pair; PMID 32434929
- NRXN3 (Neurexin-3): listed by CellChatDB v2, ConnectomeDB2025; NRXN signalling; cell-cell contact; inferred from the human pair; PMID 32434929